Regulon: ArsR regulon
Organism: Synechococcus sp. WH 8102
Source: RegPrecise 3
Regulator type: Transcription factor
Regulation mode: repressor
Size: 1 genes in 1 operons
Method: comparative genomics reconstruction; positions are relative to the first gene's start codon
Biological process: Arsenic resistance
Effector: Arsenite
Regulator family: ArsR
Regulator locus tag: SYNW0798
Regulog: ArsR - Cyanobacteria

Regulated operons:
- arsR. Site: ATCAAATTATGTTGAT at -46 (score 5.6). Genes: arsR (SYNW0798): Arsenic stress response regulator, ArsR family.
